TANK (TRAF family member-associated NFKB activator)
Signalling relations curated in SPIKE. Organism: Homo sapiens.

- Member of: TANK-IKBKE-TBK1 (complex)
- Interacts with: IKBKG (IP) [PMID 16189514]; KRT16 (Y2H) [PMID 14743216, 17145710]; HSPA1A (Y2H) [PMID 14743216, 17145710]; IKBKE (IP) [PMID 17568778]; KRT9 (Y2H) [PMID 14743216, 17145710]; MAP4K5 (IP) [PMID 16189514]; TBK1 (IP) [PMID 10581243, 14743216, 16189514]; HNRNPM (IP) [PMID 14743216]; CLTC (Y2H) [PMID 14743216, 17145710]; TUBA3C (Y2H) [PMID 14743216, 17145710]; TRAF3 (Y2H) [PMID 14743216, 17145710]; TRAF1 (IP) [PMID 16713569]; TRAF2 (IP) [PMID 10581243, 14743216, 16713569]; TANK (IP) [PMID 14743216]; TANK (IP) [PMID 14743216]; HSPA1L (Y2H) [PMID 14743216, 17145710]; IPO5 (Y2H) [PMID 14743216, 17145710]; CALM3 (IP) [PMID 14743216]; RARS1 (Y2H) [PMID 14743216, 17145710]; LARS1 (Y2H) [PMID 14743216, 17145710]; ZC3H12A (Y2H) [PMID 17145710]; HSPA8 (Y2H) [PMID 14743216, 17145710]; KRT1 (Y2H) [PMID 14743216, 17145710]; HSPA5 (Y2H) [PMID 14743216, 17145710]; KARS1 (Y2H) [PMID 14743216, 17145710]
- Interacts with: IARS1 (Y2H) [PMID 14743216, 17145710]; HSPA9 (Y2H) [PMID 14743216, 17145710]; USP7 (IP) [PMID 16713569]; NAP1L1 (Y2H) [PMID 14743216, 17145710]; HNRNPU (Y2H) [PMID 14743216, 17145710]